sarcosine reductase complex component B subunit beta
KEGG ortholog K21584
Symbol: grdF
EC: 1.21.4.3

Functional classification:
KEGG Orthology (KO) > Not Included in Pathway or Brite > Unclassified: metabolism > Enzymes with EC numbers
Enzymes > 1. Oxidoreductases > 1.21  Catalysing the reaction X-H + Y-H = X-Y > 1.21.4  With a disulfide as acceptor > 1.21.4.3  sarcosine reductase

Cross-references:
GO: 0033794
